Kinetic measurements of one enzymatic reaction
Lactococcus lactis subsp. cremoris: aminoacylase (EC 3.5.1.14), Q9AH13. Source: Purification and characterisation of a lactococcal aminoacylase (PMID 12682714).
  - forward direction; rate law Michaelis-Menten; recombinant; pH 7, 30 °C; concentration(unknown compound) 0.02 mg/ml, concentration(N-Acetyl-L-aspartate) 0.001 to 0.04 M, Km(N-Acetyl-L-aspartate) 0.005 ± 0.0003 M, Vmax 0.002412 ± 0.00022 mol s^-1 g^-1

Reaction: H2O + N-Acetyl-L-aspartate <-> L-Aspartate + Acetate (SABIO-RK)